AMP biosynthesis via de novo pathway in Bradyrhizobium sp. (strain BTAi1 / ATCC BAA-1182)

Class: Purine metabolism

Sub-pathway: AMP from IMP
Step 1 of 2: Adenylosuccinate synthetase, gene purA (BBta_1850), UniProt A5ED09, EC 6.3.4.4
  IMP + L-aspartate + GTP = N(6)-(1,2-dicarboxyethyl)-AMP + GDP + phosphate + 2 H(+) [RHEA:15753]
  Cofactors: Mg(2+)
  Location: Cytoplasm
  Function: Plays an important role in the de novo pathway of purine nucleotide biosynthesis. Catalyzes the first committed step in the biosynthesis of AMP from IMP.
  Evidence for the pathway: by sequence model
